Ddo (MGI:MGI:1925528)
GO-CAM causal activity model. Organism: Mus musculus.

Annotated activities:
- Ddo acts causally upstream of or within grooming behavior [mutant phenotype: PMID 16525061]
- Ddo acts causally upstream of or within aspartate metabolic process [mutant phenotype: PMID 16525061]
- Ddo acts causally upstream of or within insemination [mutant phenotype: PMID 16525061]
- Ddo acts causally upstream of or within hormone metabolic process [mutant phenotype: PMID 16525061]